HDLBP: innate immunity interactions
Curated in InnateDB. Organism: Homo sapiens.

- ZDHHC7 interacts with HDLBP (physical association). anti tag coimmunoprecipitation, epithelial cell, embryonic kidney cell line, PMID 26186194